hsa-miR-6875-3p
Homo sapiens, miRTarBase

Content: experimentally tested microRNA to target interactions; genes are those of the organism named

Weak evidence from HITS-CLIP, PMID 19536157 (63):
TGOLN2, ZNF749, RBM41, ZG16, RBX1, IL15, ADAMTS17, PPWD1, METTL15, BCLAF3, SUSD5, NCKAP1L, SOCS5, LRRC2, SETD7, PHLDA3, MAP3K2, CSRNP3, SYNRG, PRKCB, HNF4A, AMOTL1, CCBE1, BDKRB2, MAPK8IP3,
FMNL2, SYTL4, PIP5K1C, SHROOM4, TMPRSS11B, TNRC6C, EPGN, MYLIP, NUDT3, LMTK2, PINX1, TMCO1, MAK16, FAM13B, TMSB4X, NKIRAS2, AGO1, PTPN11, EED, CHERP, RPS9, CMKLR1, DIP2A, HAUS5, GABRB1,
PNMA3, ZNF260, RNF145, SRSF12, LGSN, DLC1, ACADL, RETSAT, PAGR1, MMD, NEGR1, PEBP1, AGPAT4

Weak evidence from HITS-CLIP, PMID 21572407 (1):
- TIGD5 (tigger transposable element derived 5)

Weak evidence from HITS-CLIP, PMID 23313552 (3):
AMFR, ERGIC1, TSLIG3B

Weak evidence from HITS-CLIP, PMID 23824327 (138):
SACK1F, ZNF22, ZKSCAN4, FAM20B, NPRL3, NLRP9, SLC25A46, ZNF747, SLC35B3, NUMBL, TNFSF15, PRR15, TMEM181, TAFAZZIN, CCRL2, NFIC, CDC42EP4, CDK13, IER5, FBXO42, ZDHHC20, TENM4, FEM1B, CLNK, COL4A4,
SPOP, MPRIP, TNFAIP3, PCDH17, OSCP1, BAG4, STAT3, CDH8, RBM47, ZCCHC2, PELO, ELAVL3, KPNA4, FCRL4, TADA2A, GYS2, SC5D, SLC38A5, ASCL1, MAFG, NODAL, CSRP3, MAGEB4, PER1, ARSL,
SLC5A12, GORAB, MYOCD, ZNF48, CACHD1, TBL1X, MDN1, PRKG2, KCTD12, FNDC5, CD226, SIX6, FAXC, UFD1, ABI2, ZBTB21, BIRC5, CLDN16, NOVA2, TRAPPC13, CCDC134, BRD3, SSTR2, CHORDC1, ZNF701,
PTDSS1, PLCG2, PLCXD3, TBCA, FADS1, ONECUT3, CD200, DOCK4, TSKU, CCDC93, ARL3, ATP1A2, BICC1, SH2B3, PRRG4, SYNJ2BP, RGS5, UGT8, BZW1, STARD3NL, CCDC137, ZNF385D, ZNF518B, ATP1B4, SH3GLB1,
SLC26A7, SUCLG2, HAS2, TRIM10, GRIK3, JUND, UGT2B28, TGFBRAP1, SMOC1, ITPRIPL2, C2CD4A, STXBP2, PPM1H, ASXL3, SHPK, KNTC1, ESRP1, BBS9, RALGAPA1, ZNF280B, ACVR2B, KDM7A, CDC73, TSHZ2, MECP2,
TNRC6B, SLC1A1, DR1, ZNF664, METTL1, KRT74, SYT7, ADRA2B, ARFGEF3, COQ7, CSNK2A1, JMJD1C, SH3PXD2A

Weak evidence from HITS-CLIP, PMID 27418678 (2):
MFHAS1 ZNF688

Weak evidence from PAR-CLIP, PMID 20371350 (6):
- ARPP19 (cAMP regulated phosphoprotein 19)
- MATR3 (matrin 3)
- PHB2 (prohibitin 2)
- POLDIP2 (DNA polymerase delta interacting protein 2)
- RAB3IP (RAB3A interacting protein)
- SLC18B1 (solute carrier family 18 member B1)

Weak evidence from PAR-CLIP, PMID 21572407 (9):
DDX3X, EIF1AX, RPL7L1, RRAGC, SDHD, SERTAD2, SZRD1, YOD1, ZNF200

Weak evidence from PAR-CLIP, PMID 22012620 (16):
ANKRD49, ANKRD50, DIAPH2, FAM81B, LRATD2, LSAMP, MTARC1, PLCL1, PLEK, RNF111, SH3TC2, SHISA6, SLC38A9, SMG1, TMEM74B, TMLHE

Weak evidence from PAR-CLIP, PMID 22100165 (3):
- TIGD2 (tigger transposable element derived 2)
- HS3ST1 (heparan sulfate-glucosamine 3-sulfotransferase 1)
- MOB3B (MOB kinase activator 3B)

Weak evidence from PAR-CLIP, PMID 22291592 (1):
- PLEKHA8 (pleckstrin homology domain containing A8)

Weak evidence from PAR-CLIP, PMID 23446348 (6):
OPN5, OTUD4, DCAF7, ACSL6, YES1, NAGK

Weak evidence from PAR-CLIP, PMID 23592263 (5):
- AHCY (adenosylhomocysteinase)
- ARID2 (AT-rich interaction domain 2)
- ARID4B (AT-rich interaction domain 4B)
- LRIG2 (leucine rich repeats and immunoglobulin like domains 2)
- POLQ (DNA polymerase theta)

Weak evidence from PAR-CLIP, PMID 24398324 (1):
LYRM2

Weak evidence from PAR-CLIP, PMID 26701625 (3):
- PANK3 (pantothenate kinase 3)
- WNT16 (Wnt family member 16)
- MEX3C (mex-3 RNA binding family member C)

Weak evidence from PAR-CLIP, PMID 27292025 (4):
FAM227A, HLA-DRB1, LNPK, STIM1
